Regulon: FdsR regulon
Organism: Variovorax paradoxus S110
Source: RegPrecise 3
Regulator type: Transcription factor
Regulation mode: repressor (activator)
Size: 6 genes in 2 operons
Method: comparative genomics reconstruction; positions are relative to the first gene's start codon
Biological process: Formate oxydation
Effector: Formate
Regulator family: ModE
Regulator locus tag: Vapar_3016
Regulog: FdsR - Comamonadaceae

Regulated operons:
Operon fdsG-fdsB-fdsA-fdsC-fdsD
  Site: TTCGGCTTTCCAAAGCATAT at -119 (score 5.8)
  fdsG (Vapar_3017): NAD-dependent formate dehydrogenase (EC 1.2.1.2), gamma subunit
  fdsB (Vapar_3018): NAD-dependent formate dehydrogenase (EC 1.2.1.2), beta subunit
  fdsA (Vapar_3019): NAD-dependent formate dehydrogenase (EC 1.2.1.2), alpha subunit
  fdsC (Vapar_3020): NAD-dependent formate dehydrogenase (EC 1.2.1.2), accessory protein
  fdsD (Vapar_3021): NAD-dependent formate dehydrogenase (EC 1.2.1.2), delta subunit
Operon fdsR
  Site: ATATGCTTTGGAAAGCCGAA at -24 (score 5.8)
  fdsR (Vapar_3016): Formate dehydrogenase transcriptional regulator FdsR, ModE family
